Human cytomegalovirus infection
KEGG reference pathway map05163
Class: Human Diseases > Infectious disease: viral

Human cytomegalovirus (HCMV) is an enveloped, double-stranded DNA virus that is a member of beta-herpesvirus family. HCMV is best known for causing significant morbidity and mortality in immunocompromised populations. As with other herpesviruses, HCMV gB and gH/gL envelope glycoproteins are essential for virus entry. HCMV gB could activate the PDGFRA, and induce activation of the oncogenic PI3-K/AKT pathway. Though it is unlikely that HCMV by itself can act as an oncogenic factor, HCMV may have an oncomodulatory role, to catalyze an oncogenic process that has already been initiated. US28, one of the four HCMV-encoded vGPCRs (US27, US28, UL33 and UL78), also has a specific role in the oncomodulatory properties. In addition, HCMV has developed numerous mechanisms for manipulating the host immune system. The virally encoded US2, US3, US6 and US11 gene products all interfere with major histocompatibility complex (MHC) class I antigen presentation. HCMV encodes several immediate early (IE) antiapoptotic proteins (IE1, IE2, vMIA and vICA). These proteins might avoid immune clearance of infected tumor cells by cytotoxic lymphocytes and NK cells.

Interactions and regulation:
* Key: -> activation, -| inhibition, => induced expression, =| repressed expression, --- binding, -+- dissociation, ..> indirect effect, -/- lost interaction, ... state change.
* UL123 -> PIK3CA_B_D/PIK3R1_2_3 (indirect effect)
* PIK3CA_B_D/PIK3R1_2_3 -> Phosphatidylinositol-3,4,5-trisphosphate
* Phosphatidylinositol-3,4,5-trisphosphate -> AKT
* AKT -> IKBKG/IKBKA/IKBKB (phosphorylation)
* AKT -| the complex of TSC2 + TSC1
* the complex of TSC2 + TSC1 -| RHEB
* RHEB -> MTOR
* MTOR -| EIF4EBP1 (phosphorylation)
* MTOR -> RPS6KB (phosphorylation)
* IKBKG/IKBKA/IKBKB -> NFKB1/RELA (indirect effect)
* UL122 -> PIK3CA_B_D/PIK3R1_2_3 (indirect effect)
* UL38 -| the complex of TSC2 + TSC1
* gH/gL -> the complex of ITGAV + ITGB3
* the complex of ITGAV + ITGB3 -> SRC
* SRC -> RAC1/RAC2/RAC3
* RAC1/RAC2/RAC3 -| RHOA
* gB -> PDGFRA; EGFR
* EGFR -> GRB2
* EGFR -> PIK3CA_B_D/PIK3R1_2_3 (indirect effect)
* GRB2 -> SOS
* SOS -> HRAS/KRAS/NRAS
* HRAS/KRAS/NRAS -> RAF1
* RAF1 -> MAP2K1/MAP2K2 (phosphorylation)
* MAP2K1/MAP2K2 -> ERK (phosphorylation)
* ERK -> ELK1; SP1
* PDGFRA -> PIK3CA_B_D/PIK3R1_2_3; GRB2
* UL123 => NFKB1/RELA
* TNF -> TNFRSF1A
* TNFRSF1A -> the complex of RIPK1 + TRADD + TRAF5 + TRAF2
* the complex of RIPK1 + TRADD + TRAF5 + TRAF2 -> IKBKA/IKBKB/IKBKG
* IKBKA/IKBKB/IKBKG phosphorylates NFKBIA
* NFKBIA -+- NFKB1/RELA
* NFKB1/RELA => UL123; UL122; CCL2; CCL5; IL8; IL6
* CGAS -> Cyclic GMP-AMP
* Cyclic GMP-AMP -> STING1
* STING1 -> TBK1
* TBK1 -> IRF3 (phosphorylation)
* IRF3 => IFNA; IFNB
* UL26 -| IKBKA/IKBKB/IKBKG
* UL82 -| STING1
* UL122 -| NFKB1/RELA
* IL1B -> IL1R1
* IL1R1 -> IKBKA/IKBKB/IKBKG (indirect effect)
* US28 -> GNB1 group (GNB1, GNB2, GNB3, GNB4, GNB5, GNG2, GNG3, GNG4, GNG5, GNG7, GNG8, GNG10, GNG11, GNG12, GNG13, GNGT1, GNGT2); GNAQ/GNA11; GNAI/GNAO
* GNAQ/GNA11 -> PLCB
* PLCB -> D-myo-Inositol 1,4,5-trisphosphate; Diacylglycerol
* D-myo-Inositol 1,4,5-trisphosphate -> ITPR1/ITPR2/ITPR3
* GNB1 group -> PIK3CA_B_D/PIK3R1_2_3
* AKT -> IKBKA/IKBKB/IKBKG (phosphorylation)
* GNAI/GNAO -| ADCY1 group (ADCY1, ADCY2, ADCY3, ADCY4, ADCY5, ADCY6, ADCY7, ADCY8, ADCY9)
* ADCY1 group -> PKA (indirect effect)
* Calcium cation -> CALM
* CALM --- PPP3C/PPP3R
* PPP3C/PPP3R -> NFATC1 group (NFATC1, NFATC2, NFATC3, NFATC4) (dephosphorylation)
* NFATC1 group => IL8; PTGS2
* PTGS2 -> Prostaglandin E2 (indirect effect)
* Prostaglandin E2 -> PTGER1 group (PTGER1, PTGER2, PTGER3, PTGER4)
* PTGER1 group -> GNAS; GNAI/GNAO; GNB1 group
* PIK3CA_B_D/PIK3R1_2_3 -> AKT (indirect effect)
* AKT -| GSK3B
* GSK3B -| CTNNB1
* CTNNB1 => CCND1; MYC
* PKA -> CTNNB1 (indirect effect)
* GNAS -> ADCY1 group
* CCL2 -> US28
* US28 -> GNA12/GNA13
* GNA12/GNA13 -> ARHGEF1 group (ARHGEF1, ARHGEF11, ARHGEF12, ARHGEF13)
* ARHGEF1 group -> RHOA
* RHOA -> ROCK1/ROCK2
* ROCK1/ROCK2 -> CTNNB1
* CCL4 -> US28
* CX3CL1 -> US28
* CCL3 -> US28
* CCL5 -> US28
* IL6 -> IL6R
* IL6R -> JAK1
* JAK1 -> STAT3
* STAT3 => CCND1; PTGS2; VEGFA
* CXCL12 -> CXCR4
* CXCR4 -> GNB1 group
* GNB1 group -> PLCB
* UL33 -> GNAQ/GNA11; GNB1 group; GNAS; GNAI/GNAO
* GNB1 group -> RHOA (indirect effect)
* RHOA -> MAP2K6 (indirect effect)
* MAP2K6 -> P38
* P38 -> CREB1 group (CREB1, ATF2, ATF4, CREB3, CREB5, ATF6B) (indirect effect)
* PKA -> CREB1 group
* US27 -> Calcium cation (indirect effect)
* Calcium cation -> PRKCA/PRKCB/PRKCG
* PRKCA/PRKCB/PRKCG -> PTK2B (indirect effect)
* PTK2B -> the complex of PTK2 + CRK + BCAR1 + PXN
* UL146 -> CXCR2
* vIL10 -> IL10RA/IL10RB
* IL10RA/IL10RB -> JAK1
* US3 -| MHC1
* MHC1 --- B2M
* US6 -| the complex of ABCB2/ABCB3 + TAPBP
* the complex of ABCB2/ABCB3 + TAPBP --- the complex of PDIA3 + CALR
* the complex of PDIA3 + CALR --- MHC1
* UL122 -> RB1
* UL122 -| TP53; CDKN1A
* TP53 => CDKN1A
* CDKN1A -| the complex of CDK4/CDK6 + CCND1
* the complex of CDK4/CDK6 + CCND1 phosphorylates RB1
* RB1 -+- transcription factor E2F1/transcription factor E2F2/transcription factor E2F3
* UL123 -> RB1
* CDKN2A -| MDM2
* MDM2 -| TP53
* UL82 -> RB1
* UL22A -| CCL5
* CCL5 -> CCR1/CCR3/CCR5
* US10 -| MHC1
* CDKN2A -| the complex of CDK4/CDK6 + CCND1
* TNFRSF1A --- TRADD
* TRADD -> FADD
* FADD -> CASP8
* CASP8 -> BID; CASP3
* BID -> BAX; BAK
* BAK -> CYC
* CYC -> CASP9
* CASP9 -> CASP3
* BAX -> CYC
* TNFSF6 -> TNFRSF6
* TNFRSF6 -> FADD
* UL36 -| CASP8
* UL37 -| BAX; BAK

Orthologs on the map:
* phosphatidylinositol-4,5-bisphosphate 3-kinase catalytic subunit alpha/beta/delta (PIK3CA_B_D, K00922) [EC 2.7.1.153]: human PIK3CA, PIK3CB, PIK3CD, PIK3CG
* cyclin-dependent kinase 4 (CDK4, K02089) [EC 2.7.11.22]: human CDK4
* cyclin-dependent kinase 6 (CDK6, K02091) [EC 2.7.11.22]: human CDK6
* catenin beta 1 (CTNNB1, K02105): human CTNNB1
* apoptosis regulator BAX (BAX, K02159): human BAX
* calmodulin (CALM, K02183): human CALML6, CALML5, CALM1, CALM2, CALM3, CALML3, CALML4; budding yeast CMD1
* caspase 3 (CASP3, K02187) [EC 3.4.22.56]: human CASP3
* FAS-associated death domain protein (FADD, K02373): human FADD
* nuclear factor NF-kappa-B p105 subunit (NFKB1, K02580): human NFKB1
* phosphoinositide-3-kinase regulatory subunit alpha/beta/delta (PIK3R1_2_3, K02649): human P3R3URF-PIK3R3, PIK3R5, PIK3R1, PIK3R2, PIK3R3
* classical protein kinase C alpha type (PRKCA, K02677) [EC 2.7.11.13]: human PRKCA, PRKCB, PRKCG; budding yeast PKC1
* GTPase HRas (HRAS, K02833): human HRAS
* receptor-interacting serine/threonine-protein kinase 1 (RIPK1, RIP1, K02861) [EC 2.7.11.1]: human RIPK1
* glycogen synthase kinase 3 beta (GSK3B, K03083) [EC 2.7.11.26]: human GSK3B
* son of sevenless (SOS, K03099): human SOS1, SOS2; budding yeast CDC25
* tumor necrosis factor superfamily, member 2 (TNF, TNFA, K03156): human TNF
* tumor necrosis factor receptor superfamily member 1A (TNFRSF1A, TNFR1, K03158): human TNFRSF1A
* tumor necrosis factor receptor type 1-associated DEATH domain protein (TRADD, K03171): human TRADD
* TNF receptor-associated factor 2 (TRAF2, K03173) [EC 2.3.2.27]: human TRAF2
* C-C chemokine receptor type 1 (CCR1, CD191, K04176): human CCR1
* C-C chemokine receptor type 3 (CCR3, CD193, K04178): human CCR3
* C-C chemokine receptor type 5 (CCR5, CD195, K04180): human CCR5
* C-X-C chemokine receptor type 4 (CXCR4, CD184, K04189): human CXCR4
* prostaglandin E receptor 1 (PTGER1, K04258): human PTGER1
* prostaglandin E receptor 2 (PTGER2, K04259): human PTGER2
* prostaglandin E receptor 3 (PTGER3, K04260): human PTGER3
* prostaglandin E receptor 4 (PTGER4, K04261): human PTGER4
* protein kinase A (PKA, K04345) [EC 2.7.11.11]: human PRKACA, PRKACB, PRKACG, PRKX; budding yeast TPK1, TPK3, TPK2
* guanine nucleotide-binding protein subunit alpha-12 (GNA12, K04346): human GNA12
* guanine nucleotide-binding protein G(I)/G(S)/G(O) subunit gamma-12 (GNG12, K04347): human GNG12, 648044
* serine/threonine-protein phosphatase 2B catalytic subunit (PPP3C, CNA, K04348) [EC 3.1.3.16]: human PPP3CA, PPP3CB, PPP3CC; budding yeast CNA1, CMP2
* epidermal growth factor receptor (EGFR, ERBB1, K04361) [EC 2.7.10.1]: human EGFR
* platelet-derived growth factor receptor alpha (PDGFRA, CD140A, K04363) [EC 2.7.10.1]: human PDGFRA
* growth factor receptor-bound protein 2 (GRB2, K04364): human GRB2
* RAF proto-oncogene serine/threonine-protein kinase (RAF1, K04366) [EC 2.7.11.1]: human RAF1
* mitogen-activated protein kinase kinase 1 (MAP2K1, MEK1, K04368) [EC 2.7.12.2]: human MAP2K1
* mitogen-activated protein kinase kinase 2 (MAP2K2, MEK2, K04369) [EC 2.7.12.2]: human MAP2K2
* mitogen-activated protein kinase 1/3 (ERK, MAPK1_3, K04371) [EC 2.7.11.24]: human MAPK1, MAPK3; budding yeast FUS3, KSS1
* cyclic AMP-dependent transcription factor ATF-4 (ATF4, CREB2, K04374): human ATF4
* ETS domain-containing protein Elk-1 (ELK1, K04375): human ELK1
* Myc proto-oncogene protein (MYC, K04377): human MYC
* interleukin 1 receptor type I (IL1R1, CD121a, K04386): human IL1R1
* tumor necrosis factor ligand superfamily member 6 (TNFSF6, FASL, K04389): human FASLG
* tumor necrosis factor receptor superfamily member 6 (TNFRSF6, FAS, K04390): human FAS
* Ras-related C3 botulinum toxin substrate 1 (RAC1, K04392): human RAC1
* caspase 8 (CASP8, K04398) [EC 3.4.22.61]: human CASP8
* caspase 9 (CASP9, K04399) [EC 3.4.22.62]: human CASP9
* mitogen-activated protein kinase kinase 6 (MAP2K6, MKK6, K04433) [EC 2.7.12.2]: human MAP2K6
* C-crk adapter molecule crk (CRK, CRKII, K04438): human CRK, CRKL
* p38 MAP kinase (P38, K04441) [EC 2.7.11.24]: human MAPK14, MAPK11, MAPK13, MAPK12; budding yeast HOG1
* nuclear factor of activated T-cells, cytoplasmic 1 (NFATC1, NFAT2, K04446): human NFAT5, NFATC1, NFATC2, NFATC3, NFATC4
* cyclic AMP-dependent transcription factor ATF-2 (ATF2, CREBP1, K04450): human ATF2
* tumor protein p53 (TP53, P53, K04451): human TP53
* RAC serine/threonine-protein kinase (AKT, K04456) [EC 2.7.11.1]: human AKT3, AKT1, AKT2
* inhibitor of nuclear factor kappa-B kinase subunit alpha (IKBKA, IKKA, K04467) [EC 2.7.11.10]: human CHUK
* G1/S-specific cyclin-D1 (CCND1, K04503): human CCND1
* Ras homolog gene family, member A (RHOA, K04513): human RHOA; budding yeast RHO1
* Rho-associated protein kinase 1 (ROCK1, K04514) [EC 2.7.11.39]: human ROCK1, ROCK2
* interleukin 1 beta (IL1B, K04519): human IL1B
* guanine nucleotide-binding protein G(o) subunit alpha (GNAO, G-ALPHA-O, K04534): human GNAO1
* guanine nucleotide-binding protein G(I)/G(S)/G(T) subunit beta-1 (GNB1, K04536): human GNB1; budding yeast STE4
* guanine nucleotide-binding protein G(I)/G(S)/G(T) subunit beta-2 (GNB2, K04537): human GNB2
* guanine nucleotide-binding protein subunit beta-4 (GNB4, K04538): human GNB4
* guanine nucleotide-binding protein subunit beta-5 (GNB5, K04539): human GNB5
* guanine nucleotide-binding protein G(I)/G(S)/G(O) subunit gamma-3 (GNG3, K04540): human GNG3
* guanine nucleotide-binding protein G(I)/G(S)/G(O) subunit gamma-4 (GNG4, K04541): human GNG4
* guanine nucleotide-binding protein G(I)/G(S)/G(O) subunit gamma-5 (GNG5, K04542): human GNG5
* guanine nucleotide-binding protein G(I)/G(S)/G(O) subunit gamma-7 (GNG7, K04543): human GNG7
* guanine nucleotide-binding protein G(I)/G(S)/G(O) subunit gamma-8 (GNG8, K04544): human GNG8
* guanine nucleotide-binding protein G(I)/G(S)/G(O) subunit gamma-10 (GNG10, K04545): human GNG10
* guanine nucleotide-binding protein G(I)/G(S)/G(O) subunit gamma-11 (GNG11, K04546): human GNG11
* guanine nucleotide-binding protein G(I)/G(S)/G(O) subunit gamma-13 (GNG13, K04547): human GNG13
* guanine nucleotide-binding protein G(T) subunit gamma-T1 (GNGT1, K04548): human GNGT1
* guanine nucleotide-binding protein G(I)/G(S)/G(O) subunit gamma-T2 (GNGT2, K04549): human GNGT2
* guanine nucleotide-binding protein G(i) subunit alpha (GNAI, K04630): human GNAI1, GNAI2, GNAI3; budding yeast GPA2
* guanine nucleotide-binding protein G(s) subunit alpha (GNAS, K04632): human GNAS
* guanine nucleotide-binding protein G(q) subunit alpha (GNAQ, K04634): human GNAQ
* guanine nucleotide-binding protein subunit alpha-11 (GNA11, K04635): human GNA11
* guanine nucleotide-binding protein subunit alpha-13 (GNA13, K04639): human GNA13
* transcription factor Sp1 (SP1, K04684): human SP1
* ribosomal protein S6 kinase beta (RPS6KB, K04688) [EC 2.7.11.1]: human RPS6KB1, RPS6KB2
* signal transducer and activator of transcription 3 (STAT3, K04692): human STAT3
* BH3 interacting domain death agonist (BID, K04726): human BID
* NF-kappa-B inhibitor alpha (NFKBIA, K04734): human NFKBIA
* transcription factor p65 (RELA, K04735): human RELA
* inositol 1,4,5-triphosphate receptor type 1 (ITPR1, K04958): human ITPR1
* inositol 1,4,5-triphosphate receptor type 2 (ITPR2, K04959): human ITPR2
* inositol 1,4,5-triphosphate receptor type 3 (ITPR3, K04960): human ITPR3
* C-X-C chemokine receptor type 2 (CXCR2, IL8RB, K05050): human CXCR2
* interleukin 6 receptor (IL6R, CD126, K05055): human IL6R
* interleukin 10 receptor alpha (IL10RA, CD210A, K05134): human IL10RA
* interleukin 10 receptor beta (IL10RB, CD210B, K05135): human IL10RB
* interleukin 6 (IL6, K05405): human IL6
* C-C motif chemokine 3 (CCL3, K05408): human 101060267, CCL3L3, CCL3, CCL3L1
* TANK-binding kinase 1 (TBK1, K05410) [EC 2.7.11.10]: human TBK1
* interferon regulatory factor 3 (IRF3, K05411): human IRF3
* interferon alpha (IFNA, K05414): human IFNA1, IFNA2, IFNA4, IFNA5, IFNA6, IFNA7, IFNA8, IFNA10, IFNA13, IFNA14, IFNA16, IFNA17, IFNA21
* interferon beta (IFNB, K05415): human IFNB1
* vascular endothelial growth factor A (VEGFA, K05448): human VEGFA
* C-X3-C motif chemokine 1 (CX3CL1, NTT, K05508): human CX3CL1
* ATP-binding cassette, subfamily B (MDR/TAP), member 2 (ABCB2, TAP1, K05653) [EC 7.4.2.14]: human TAP1
* ATP-binding cassette, subfamily B (MDR/TAP), member 3 (ABCB3, TAP2, K05654) [EC 7.4.2.14]: human TAP2
* tyrosine-protein kinase Src (SRC, K05704) [EC 2.7.10.2]: human SRC
* focal adhesion kinase 1 (PTK2, FAK, K05725) [EC 2.7.10.2]: human PTK2
* breast cancer anti-estrogen resistance 1 (BCAR1, CAS, K05726): human BCAR1
* paxillin (PXN, K05760): human PXN
* phosphatidylinositol phospholipase C, beta (PLCB, K05858) [EC 3.1.4.11]: human PLCB1, PLCB2, PLCB3, PLCB4
* cyclic AMP-responsive element-binding protein 1 (CREB1, K05870): human CREB1
* focal adhesion kinase 2 (PTK2B, FAK2, K05871) [EC 2.7.10.2]: human PTK2B
* serine/threonine-protein phosphatase 2B regulatory subunit (PPP3R, CNB, K06268): human CHP1, PPP3R1, PPP3R2, CHP2; budding yeast CNB1
* integrin alpha V (ITGAV, CD51, K06487): human ITGAV
* integrin beta 3 (ITGB3, CD61, K06493): human ITGB3
* retinoblastoma-associated protein (RB1, K06618): human RB1
* transcription factor E2F3 (K06620): human E2F1, E2F3
* cyclin-dependent kinase inhibitor 2A (CDKN2A, P16, K06621): human CDKN2A
* cyclin-dependent kinase inhibitor 1A (CDKN1A, P21, K06625): human CDKN1A
* E3 ubiquitin-protein ligase Mdm2 (MDM2, K06643) [EC 2.3.2.27]: human MDM2
* MHC class I antigen (MHC1, K06751): human HLA-A, HLA-B, HLA-C, HLA-E, HLA-F, HLA-G
* serine/threonine-protein kinase mTOR (MTOR, FRAP, K07203) [EC 2.7.11.1]: human MTOR; budding yeast TOR1, TOR2
* eukaryotic translation initiation factor 4E binding protein 1 (EIF4EBP1, K07205): human EIF4EBP1
* tuberous sclerosis 1 (TSC1, K07206): human TSC1
* tuberous sclerosis 2 (TSC2, K07207): human TSC2
* Ras homolog enriched in brain (RHEB, K07208): human RHEB; budding yeast RHB1
* inhibitor of nuclear factor kappa-B kinase subunit beta (IKBKB, IKKB, K07209) [EC 2.7.11.10]: human IKBKB
* inhibitor of nuclear factor kappa-B kinase subunit gamma (IKBKG, IKKG, K07210): human IKBKG
* Rho guanine nucleotide exchange factor 12 (ARHGEF12, LARG, K07532): human ARHGEF12
* guanine nucleotide-binding protein G(I)/G(S)/G(T) subunit beta-3 (GNB3, K07825): human GNB3
* guanine nucleotide-binding protein G(I)/G(S)/G(O) subunit gamma-2 (GNG2, K07826): human GNG2
* GTPase KRas (KRAS, KRAS2, K07827): human KRAS; budding yeast RAS2, RAS1
* GTPase NRas (NRAS, K07828): human NRAS
* Ras-related C3 botulinum toxin substrate 2 (RAC2, K07860): human RAC2
* Ras-related C3 botulinum toxin substrate 3 (RAC3, K07861): human RAC3
* adenylate cyclase 1 (ADCY1, K08041) [EC 4.6.1.1]: human ADCY1
* adenylate cyclase 2 (ADCY2, K08042) [EC 4.6.1.1]: human ADCY2
* adenylate cyclase 3 (ADCY3, K08043) [EC 4.6.1.1]: human ADCY3
* adenylate cyclase 4 (ADCY4, K08044) [EC 4.6.1.1]: human ADCY4
* adenylate cyclase 5 (ADCY5, K08045) [EC 4.6.1.1]: human ADCY5
* adenylate cyclase 6 (ADCY6, K08046) [EC 4.6.1.1]: human ADCY6
* adenylate cyclase 7 (ADCY7, K08047) [EC 4.6.1.1]: human ADCY7
* adenylate cyclase 8 (ADCY8, K08048) [EC 4.6.1.1]: human ADCY8
* adenylate cyclase 9 (ADCY9, K08049) [EC 4.6.1.1]: human ADCY9
* beta-2-microglobulin (B2M, K08055): human B2M
* protein disulfide-isomerase A3 (PDIA3, GRP58, K08056) [EC 5.3.4.1]: human PDIA3
* calreticulin (CALR, K08057): human CALR
* TAP binding protein (tapasin) (TAPBP, K08058): human TAPBP
* cytochrome c (CYC, K08738): human CYCS; budding yeast CYC7, CYC1
* cyclic AMP-responsive element-binding protein 5 (CREB5, CREBPA, K09047): human CREB5
* cyclic AMP-responsive element-binding protein 3 (CREB3, K09048): human CREB3, CREB3L4, CREB3L2, CREB3L3, CREB3L1
* cyclic AMP-dependent transcription factor ATF-6 beta (ATF6B, CREBL1, K09049): human ATF6B
* transcription factor E2F2 (K09389): human E2F2
* TNF receptor-associated factor 5 (TRAF5, K09849): human TRAF5
* interleukin 8 (IL8, CXCL8, K10030): human CXCL8
* C-X-C motif chemokine 12 (CXCL12, K10031): human CXCL12
* Janus kinase 1 (JAK1, K11217) [EC 2.7.10.2]: human JAK1
* prostaglandin-endoperoxide synthase 2 (PTGS2, COX2, K11987) [EC 1.14.99.1]: human PTGS2
* Rho guanine nucleotide exchange factor 1 (ARHGEF1, K12330): human ARHGEF1
* Rho guanine nucleotide exchange factor 11 (ARHGEF11, K12331): human ARHGEF11
* C-C motif chemokine 5 (CCL5, K12499): human CCL5
* stimulator of interferon genes protein (STING1, TMEM173, K12654): human STING1
* C-C motif chemokine 4 (CCL4, K12964): human 101060278, CCL4L1, CCL4, CCL4L2
* Bcl-2 homologous antagonist/killer (BAK, BAK1, K14021): human BAK1
* C-C motif chemokine 2 (CCL2, MCP1, K14624): human CCL2
* A-kinase anchor protein 13 (ARHGEF13, K16529): human AKAP13
* nuclear factor of activated T-cells, cytoplasmic 2 (NFATC2, NFAT1, K17332): human NFATC2
* nuclear factor of activated T-cells, cytoplasmic 3 (NFATC3, NFAT4, K17333): human NFATC3
* nuclear factor of activated T-cells, cytoplasmic 4 (NFATC4, NFAT3, K17334): human NFATC4
* Rho-associated protein kinase 2 (ROCK2, K17388) [EC 2.7.11.39]: human ROCK2
* transcription factor E2F1 (K17454): human E2F1
* cyclic GMP-AMP synthase (CGAS, MB21D1, K17834) [EC 2.7.7.86]: human CGAS
* classical protein kinase C beta type (PRKCB, K19662) [EC 2.7.11.13]: human PRKCB
* classical protein kinase C gamma type (PRKCG, K19663) [EC 2.7.11.13]: human PRKCG
* HCMV chemokine vCXCL1 (UL146, K21046)
* HCMV unique short US2 glycoprotein (US2, K21050)
* HCMV unique short US10 glycoprotein (US10, K21051)
* Herpesviridae/Poxviridae viral interleukin 10 (vIL10, K21533)
* Betaherpesvirinae envelope glycoprotein B (gB, UL55, K22773)
* HCMV immediate-early protein 1 (UL123, K22774)
* Cytomegalovirus viral transcription factor IE2 (UL122, K22775)
* Cytomegalovirus apoptosis inhibitor UL38 (UL38, K22776)
* Cytomegalovirus envelope glycoprotein H (gH, UL75, K22777)
* Cytomegalovirus envelope glycoprotein L (gL, UL115, K22778)
* Cytomegalovirus tegument protein pp71 (UL82, K22779)
* Cytomegalovirus tegument protein UL26 (UL26, K22780)
* HCMV envelope protein US28 (US28, K22781)
* Cytomegalovirus G-protein coupled receptor UL33 (UL33, K22782)
* HCMV envelope glycoprotein US27 (US27, K22783)
* HCMV glycoprotein UL22A (UL22A, K22784)
* HCMV membrane glycoprotein US6 (US6, K22785)
* HCMV membrane glycoprotein US11 (US11, K22786)
* HCMV membrane glycoprotein US3 (US3, K22787)
* Cytomegalovirus viral inhibitor of caspase-8-induced apoptosis (UL36, K22788)
* UL37 HCMV immediate early glycoprotein (UL37, K22789)
* tapasin-related protein (TAPBPL, K28445): human TAPBPL

Compounds:
* Calcium cation (C00076)
* Diacylglycerol (C00165)
* Prostaglandin E2 (C00584)
* D-myo-Inositol 1,4,5-trisphosphate (C01245)
* Phosphatidylinositol-3,4,5-trisphosphate (C05981)
* Cyclic GMP-AMP (C20640)

Network elements (human):
* HCMV gB to PDGFR-PI3K signaling pathway (N00385)
* HCMV gB to PDGFR-RAS-ERK signaling pathway (N00386)
* HCMV IE1-72/IE2-86 to PI3K signaling pathway (N00387)
* HCMV UL38 to MTOR signaling pathway (N00388)
* HCMV IE1-72 to transcription (N00389)
* HCMV gB to EGFR-PI3K-NFKB signaling pathway (N00391)
* HCMV gB to EGFR-RAS-ERK signaling pathway (N00392)
* HCMV gH to ITGA/B-RhoA signaling pathway (N00394)
* HCMV UL82 to cGAS-STING signaling pathway (N00396)
* HCMV UL26 to NFKB signaling pathway (N00397)
* HCMV IE2-86 to TNF-NFKB signaling pathway (N00398)
* HCMV US28 to GNB/G-PI3K-NFKB signaling pathway (N00400)
* HCMV US28 to GNAQ-PLCB/G-calcineurin signaling pathway (N00402)
* HCMV US28 to GNAI-AC-PKA signaling pathway (N00404)
* HCMV US28 to GNA12/13-Rho signaling pathway (N00406)
* HCMV UL33 to GNAQ-PLCB/G-calcineurin signaling pathway (N00407)
* HCMV UL33 to GNB/G-Rho signaling pathway (N00409)
* HCMV UL33 to GNAS-AC-PKA signaling pathway (N00411)
* HCMV UL33 to GNAI-AC-PKA signaling pathway (N00412)
* HCMV US27 to CXCR4-GNB/G-PLCB-PKC signaling pathway (N00414)
* HCMV vIL10 to IL10-JAK-STAT signaling pathway (N00416)
* HCMV US6 to antigen processing and presentation by MHC class I molecules (N00417)
* HCMV US2/11 to antigen processing and presentation by MHC class I molecules (N00418)
* HCMV US3/10 to antigen processing and presentation by MHC class I molecules (N00419)
* HCMV IE2-86 to p21-cell cycle G1/S (N00420)
* HCMV IE2-86 to p21-cell cycle G1/S (N00421)
* HCMV IE2-86 to cell cycle G1/S (N00422)
* HCMV IE1-72 to cell cycle G1/S (N00423)
* HCMV pp71 to cell cycle G1/S (N00424)
* HCMV UL36 to crosstalk between extrinsic and intrinsic apoptotic pathways (N00425)
* HCMV UL37x1 to crosstalk between extrinsic and intrinsic apoptotic pathways (N00426)
* HCMV vCXCL to CXCR-GNB/G-PI3K-AKT signaling pathway (N00427)
* HCMV UL22A to CCR5-GNB/G-PLCB/G-PKC signaling pathway (N00429)

Diseases:
* Cytomegalovirus infection (H00368)

Related pathways:
* Arachidonic acid metabolism (map00590)
* Proteasome (map03050)
* MAPK signaling pathway (map04010)
* NF-kappa B signaling pathway (map04064)
* Cell cycle (map04110)
* mTOR signaling pathway (map04150)
* PI3K-Akt signaling pathway (map04151)
* Apoptosis (map04210)
* Antigen processing and presentation (map04612)
* Cytosolic DNA-sensing pathway (map04623)
* JAK-STAT signaling pathway (map04630)
* TNF signaling pathway (map04668)
* Regulation of actin cytoskeleton (map04810)

References:
* Michaelis M et al. The story of human cytomegalovirus and cancer: increasing evidence and open questions. Neoplasia 11:1-9 (2009) doi:10.1593/neo.81178
* Roy S and Arav-Boger R. New cell-signaling pathways for controlling cytomegalovirus replication. Am J Transplant 14:1249-58 (2014) doi:10.1111/ajt.12725
* Cinatl J et al. Molecular mechanisms of the modulatory effects of HCMV infection in tumor cell biology. Trends Mol Med 10:19-23 (2004) doi:10.1016/j.molmed.2003.11.002
* Evers DL et al. Cellular stress and signal transduction responses to human cytomegalovirus infection. Microbes Infect 6:1084-93 (2004) doi:10.1016/j.micinf.2004.05.026
* Murray MJ et al. Navigating the Host Cell Response during Entry into Sites of Latent Cytomegalovirus Infection. Pathogens 7:30 (2018) doi:10.3390/pathogens7010030
* Campadelli-Fiume G et al. Integrins as Herpesvirus Receptors and Mediators of the Host Signalosome. Annu Rev Virol 3:215-236 (2016) doi:10.1146/annurev-virology-110615-035618
* Fu YZ et al. Human Cytomegalovirus Tegument Protein UL82 Inhibits STING-Mediated Signaling to Evade Antiviral Immunity. Cell Host Microbe 21:231-243 (2017) doi:10.1016/j.chom.2017.01.001
* Hancock MH and Nelson JA. Modulation of the NFkappab Signalling Pathway by Human Cytomegalovirus. Virology (Hyderabad) 1:104 (2017)
* Rahman MM and McFadden G. Modulation of NF-kappaB signalling by microbial pathogens. Nat Rev Microbiol 9:291-306 (2011) doi:10.1038/nrmicro2539
* Zhang J et al. Hijacking GPCRs by viral pathogens and tumor. Biochem Pharmacol 114:69-81 (2016) doi:10.1016/j.bcp.2016.03.021
* Lee S et al. US28, a Virally-Encoded GPCR as an Antiviral Target for Human Cytomegalovirus Infection. Biomol Ther (Seoul) 25:69-79 (2017) doi:10.4062/biomolther.2016.208
* Langemeijer EV et al. Constitutive beta-catenin signaling by the viral chemokine receptor US28. PLoS One 7:e48935 (2012) doi:10.1371/journal.pone.0048935
* Couty JP and Gershengorn MC. G-protein-coupled receptors encoded by human herpesviruses. Trends Pharmacol Sci 26:405-11 (2005) doi:10.1016/j.tips.2005.06.004
* Fiallos E et al. Human cytomegalovirus gene expression in long-term infected glioma stem cells. PLoS One 9:e116178 (2014) doi:10.1371/journal.pone.0116178
* Vischer HF et al. Herpesvirus-encoded GPCRs: neglected players in inflammatory and proliferative diseases? Nat Rev Drug Discov 13:123-39 (2014) doi:10.1038/nrd4189
* Slinger E et al. Herpesvirus-encoded GPCRs rewire cellular signaling. Mol Cell Endocrinol 331:179-84 (2011) doi:10.1016/j.mce.2010.04.007
* Murphy PM. Viral exploitation and subversion of the immune system through chemokine mimicry. Nat Immunol 2:116-22 (2001) doi:10.1038/84214
* Vischer HF et al. HCMV-encoded G-protein-coupled receptors as constitutively active modulators of cellular signaling networks. Trends Pharmacol Sci 27:56-63 (2006) doi:10.1016/j.tips.2005.11.006
* de Munnik SM et al. Modulation of cellular signaling by herpesvirus-encoded G protein-coupled receptors. Front Pharmacol 6:40 (2015) doi:10.3389/fphar.2015.00040
* Michelson S. Consequences of human cytomegalovirus mimicry. Hum Immunol 65:465-75 (2004) doi:10.1016/j.humimm.2004.02.002
* Tu CC et al. Human Cytomegalovirus UL111A and US27 Gene Products Enhance the CXCL12/CXCR4 Signaling Axis via Distinct Mechanisms. J Virol 92:e01981-17 (2018) doi:10.1128/JVI.01981-17
* Busillo JM and Benovic JL. Regulation of CXCR4 signaling. Biochim Biophys Acta 1768:952-63 (2007) doi:10.1016/j.bbamem.2006.11.002
* Noriega V et al. Diverse immune evasion strategies by human cytomegalovirus. Immunol Res 54:140-51 (2012) doi:10.1007/s12026-012-8304-8
* Loureiro J and Ploegh HL. Antigen presentation and the ubiquitin-proteasome system in host-pathogen interactions. Adv Immunol 92:225-305 (2006) doi:10.1016/S0065-2776(06)92006-9
* Fortunato EA et al. Exploitation of cellular signaling and regulatory pathways by human cytomegalovirus. Trends Microbiol 8:111-9 (2000) doi:10.1016/S0966-842X(00)01699-1
* Cinatl J Jr et al. Role of tumor cell immune escape mechanisms in cytomegalovirus-mediated oncomodulation. Med Res Rev 25:167-85 (2005) doi:10.1002/med.20018
* Cinatl J Jr et al. Oncomodulatory signals by regulatory proteins encoded by human cytomegalovirus: a novel role for viral infection in tumor progression. FEMS Microbiol Rev 28:59-77 (2004) doi:10.1016/j.femsre.2003.07.005
* Castillo JP and Kowalik TF. Human cytomegalovirus immediate early proteins and cell growth control. Gene 290:19-34 (2002) doi:10.1016/S0378-1119(02)00566-8
* Kalejta RF. Human cytomegalovirus pp71: a new viral tool to probe the mechanisms of cell cycle progression and oncogenesis controlled by the retinoblastoma family of tumor suppressors. J Cell Biochem 93:37-45 (2004) doi:10.1002/jcb.20177
* Brune W. Inhibition of programmed cell death by cytomegaloviruses. Virus Res 157:144-50 (2011) doi:10.1016/j.virusres.2010.10.012
* Brune W and Andoniou CE. Die Another Day: Inhibition of Cell Death Pathways by Cytomegalovirus. Viruses 9:249 (2017) doi:10.3390/v9090249
* Yamin R et al. HCMV vCXCL1 Binds Several Chemokine Receptors and Preferentially Attracts Neutrophils over NK Cells by Interacting with CXCR2. Cell Rep 15:1542-1553 (2016) doi:10.1016/j.celrep.2016.04.042
* Wang X et al. Sulfation of the Human Cytomegalovirus Protein UL22A Enhances Binding to the Chemokine RANTES. Angew Chem Int Ed Engl 56:8490-8494 (2017) doi:10.1002/anie.201703059
* PubMed ids linked to this entry: 10707064, 11175803, 12062798, 14720582, 14975530, 15172446, 15352160, 15380778, 15389728, 15990176, 16352349, 17145306, 17169327, 19107226, 20398729, 20969904, 21383764, 22454101, 23145028, 24445563, 24839861, 25549333, 25805993, 27060663, 27160907, 27501260, 28035083, 28132838, 28488292, 28869497, 29082387, 29237840, 29547547
